Increase, Mitochondrial dysfunction leads to Increase, Endoplasmic reticulum stress
Key event relationship 3153, AOP-Wiki
Upstream event: Increase, Mitochondrial dysfunction
Downstream event: Increase, Endoplasmic reticulum stress

Part of:
- Immune mediated hepatitis (AOP 362)